# SEPTIN2
Type: protein
Organism: Homo sapiens
Identifier: Q15019
Protein name: Septin-2

Curated causal relations that act on it:
CSNK2A1 (Casein kinase II subunit alpha) down-regulates SEPTIN2 by phosphorylation at Ser218 (YHLPDAEsDEDEDFK).
  Evidence (PMID 16857012; Homo sapiens): Here we show that human septin 2 is phosphorylated in vivo at ser218 by casein kinase ii. Septin 2 binds and hydrolyses gtp. The purified protein has the capacity to polymerize into long filaments when loaded with gtp or gdp. Moreover, we show that the endogenous protein in hela cells, like that produced in insect cells, is phosphorylated by casein kinase ii and that this phosphorylation alters nucleotide binding.